chloroxine
Homo sapiens, Comparative Toxicogenomics Database, MeSH C004357

Effects on cell and tissue processes:
- chloroxine results in decreased cellular metabolic process, in Lung, Cell Line, Tumor (PMID 36106371)
